Isoproterenol (part 3 of 10)
Rattus norvegicus, Comparative Toxicogenomics Database, MeSH D007545

- imetit inhibits the reaction [Isoproterenol results in increased expression of and results in increased secretion of GOT1 protein] (PMID 25496245)
- Isoproterenol results in increased expression of and results in increased secretion of GOT1 protein (PMID 25496245)
- nuciferine inhibits the reaction [Isoproterenol results in increased expression of GOT1 protein] (PMID 33998037)
- Carvedilol inhibits the reaction [Isoproterenol results in increased expression of and results in increased secretion of GPT protein] (PMID 25496245)
- imetit inhibits the reaction [Isoproterenol results in increased expression of and results in increased secretion of GPT protein] (PMID 25496245)
- Isoproterenol results in increased expression of and results in increased secretion of GPT protein (PMID 25496245, 26056852)
- nuciferine inhibits the reaction [Isoproterenol results in increased expression of GPT protein] (PMID 33998037)
- oleuropein inhibits the reaction [Isoproterenol results in increased expression of and results in increased secretion of GPT protein] (PMID 26056852)
- benidipine inhibits the reaction [Isoproterenol results in decreased activity of GPX1 protein] (PMID 25269373)
- [Isoproterenol co-treated with POSTN protein] results in decreased expression of GPX1 mRNA (PMID 30303030)
- 2-((2-piperidin-1-ylethyl)thio)quinazolin-4(3H)-one inhibits the reaction [Isoproterenol results in decreased phosphorylation of GSK3B protein] (PMID 18806606)
- 2-((2-piperidin-1-ylethyl)thio)quinazolin-4(3H)-one inhibits the reaction [Isoproterenol results in increased phosphorylation of GSK3B protein] (PMID 16716347)
- 2-((2-piperidin-1-ylethyl)thio)quinazolin-4(3H)-one promotes the reaction [Isoproterenol results in increased phosphorylation of GSK3B protein] (PMID 15951400)
- Enalapril inhibits the reaction [Isoproterenol results in decreased phosphorylation of GSK3B protein] (PMID 18806606)
- plantamajoside inhibits the reaction [Isoproterenol results in increased phosphorylation of GSK3B protein] (PMID 31009642)
- Valsartan inhibits the reaction [Isoproterenol results in increased phosphorylation of GSK3B protein] (PMID 31009642)
- abana inhibits the reaction [Isoproterenol results in decreased expression of GSR] (PMID 12557918)
- allyl sulfide inhibits the reaction [Isoproterenol results in decreased activity of GSR protein] (PMID 15261977)
- benidipine inhibits the reaction [Isoproterenol results in decreased activity of GSR protein] (PMID 25269373)
- Catechin inhibits the reaction [Isoproterenol results in decreased activity of GSR protein] (PMID 23261676)
- Desmodium gangeticum extract inhibits the reaction [Isoproterenol results in decreased activity of GSR protein] (PMID 15740881)
- dicarbine inhibits the reaction [Isoproterenol results in increased activity of GSR protein] (PMID 1840475)
- Gallic Acid inhibits the reaction [Isoproterenol results in decreased expression of GSR protein] (PMID 19146839)
- mangiferin inhibits the reaction [Isoproterenol results in decreased activity of GSR protein] (PMID 16697266)
- protocatechuic acid inhibits the reaction [Isoproterenol results in decreased activity of GSR protein] (PMID 36593721)
- S-allylcysteine inhibits the reaction [Isoproterenol results in decreased activity of GSR protein] (PMID 16757080)
- Tretinoin inhibits the reaction [Isoproterenol results in decreased activity of GSR protein] (PMID 32007421)
- benidipine inhibits the reaction [Isoproterenol results in decreased activity of GSTA1 protein] (PMID 25269373)
- Arbutin inhibits the reaction [Isoproterenol results in increased activity of GUSB protein] (PMID 32757845)
- Betaine inhibits the reaction [Isoproterenol results in decreased activity of GUSB protein] (PMID 19294532)
- Betaine inhibits the reaction [Isoproterenol results in increased activity of GUSB protein] (PMID 19294532)
- caffeic acid inhibits the reaction [Isoproterenol results in increased activity of GUSB protein] (PMID 20391626)
- Curcumin inhibits the reaction [Isoproterenol results in increased activity of GUSB protein] (PMID 8534267)
- Ellagic Acid inhibits the reaction [Isoproterenol results in increased activity of GUSB protein] (PMID 21762681)
- epigallocatechin gallate inhibits the reaction [Isoproterenol results in increased activity of GUSB protein] (PMID 18294627)
- [ferulic acid co-treated with Ascorbic Acid] inhibits the reaction [Isoproterenol results in increased activity of GUSB protein] (PMID 17045618)
- mangiferin inhibits the reaction [Isoproterenol results in decreased activity of GUSB protein] (PMID 19172585)
- naringin inhibits the reaction [Isoproterenol results in decreased activity of GUSB protein] (PMID 17188415)
- naringin inhibits the reaction [Isoproterenol results in increased activity of GUSB protein] (PMID 17188415)
- [Nicorandil co-treated with Amlodipine] inhibits the reaction [Isoproterenol results in increased activity of GUSB protein] (PMID 11829124, 14499179)
- Phytic Acid inhibits the reaction [Isoproterenol results in increased activity of GUSB protein] (PMID 25560919)
- S-allylcysteine inhibits the reaction [Isoproterenol results in increased expression of GUSB mRNA] (PMID 17182065)
- [Isoproterenol co-treated with POSTN protein] results in decreased expression of HADHA mRNA (PMID 30303030)
- Vorinostat analog inhibits the reaction [Isoproterenol results in increased expression of HDAC1 mRNA] (PMID 38735590)
- Vorinostat analog inhibits the reaction [Isoproterenol results in increased expression of HDAC1 protein] (PMID 38735590)
- plantamajoside inhibits the reaction [Isoproterenol results in increased phosphorylation of HDAC2 protein] (PMID 31009642)
- Valsartan inhibits the reaction [Isoproterenol results in increased phosphorylation of HDAC2 protein] (PMID 31009642)
- Vorinostat analog inhibits the reaction [Isoproterenol results in increased expression of HDAC6 mRNA] (PMID 38735590)
- Vorinostat analog inhibits the reaction [Isoproterenol results in increased expression of HDAC6 protein] (PMID 38735590)
- 7-hydroxycoumarin inhibits the reaction [Isoproterenol results in increased activity of HMGCR protein] (PMID 26995004)
- alliin inhibits the reaction [Isoproterenol results in increased activity of HMGCR protein] (PMID 16640830)
- naringin inhibits the reaction [Isoproterenol results in increased activity of HMGCR protein] (PMID 16906524)
- [Quercetin co-treated with alpha-Tocopherol] inhibits the reaction [Isoproterenol results in increased activity of HMGCR protein] (PMID 19595682)
- anethole promotes the reaction [Isoproterenol results in increased expression of HMOX1 mRNA] (PMID 35430261)
- anethole promotes the reaction [Isoproterenol results in increased expression of HMOX1 protein] (PMID 35430261)
- Doxorubicin inhibits the reaction [Isoproterenol results in increased expression of HMOX1 mRNA] (PMID 22908232)
- [erdosteine co-treated with Isoproterenol] results in increased expression of HMOX1 protein (PMID 33210414)
- protocatechuic acid inhibits the reaction [Isoproterenol results in decreased expression of HMOX1 mRNA] (PMID 36593721)
- punicalagin inhibits the reaction [Isoproterenol results in decreased expression of HMOX1 protein] (PMID 37806379)
- Vorinostat analog inhibits the reaction [Isoproterenol results in decreased expression of HMOX1 mRNA] (PMID 38735590)
- Acrolein promotes the reaction [Isoproterenol results in increased expression of HSPA5 mRNA] (PMID 29414845)
- [Acrolein results in increased susceptibility to Isoproterenol] which results in increased expression of HSPA5 protein (PMID 29414845)
- Plant Extracts inhibits the reaction [Acrolein promotes the reaction [Isoproterenol results in increased expression of HSPA5 mRNA]] (PMID 29414845)
- Plant Extracts inhibits the reaction [[Acrolein results in increased susceptibility to Isoproterenol] which results in increased expression of HSPA5 protein] (PMID 29414845)
- Curcumin promotes the reaction [Isoproterenol results in increased expression of HSPB1 protein] (PMID 20125031)
- 4-(2-methylthiophenyl)-N-(1,2,3,4-tetrahydronaphthalen-1-yl)-1-piperazinehexanamide inhibits the reaction [Dietary Fats promotes the reaction [Isoproterenol results in increased expression of HTR7 mRNA]] (PMID 32329363)
- 4-(2-methylthiophenyl)-N-(1,2,3,4-tetrahydronaphthalen-1-yl)-1-piperazinehexanamide inhibits the reaction [Isoproterenol promotes the reaction [Dietary Fats results in increased expression of HTR7 mRNA]] (PMID 32329363)
- Atorvastatin inhibits the reaction [Dietary Fats promotes the reaction [Isoproterenol results in increased expression of HTR7 mRNA]] (PMID 32329363)
- Atorvastatin inhibits the reaction [Isoproterenol promotes the reaction [Dietary Fats results in increased expression of HTR7 mRNA]] (PMID 32329363)
- Dietary Fats promotes the reaction [Isoproterenol results in increased expression of HTR7 mRNA] (PMID 32329363)
- Isoproterenol promotes the reaction [Dietary Fats results in increased expression of HTR7 mRNA] (PMID 32329363)
- SB 269970 inhibits the reaction [4-(2-methylthiophenyl)-N-(1,2,3,4-tetrahydronaphthalen-1-yl)-1-piperazinehexanamide inhibits the reaction [Dietary Fats promotes the reaction [Isoproterenol results in increased expression of HTR7 mRNA]]] (PMID 32329363)
- SB 269970 inhibits the reaction [4-(2-methylthiophenyl)-N-(1,2,3,4-tetrahydronaphthalen-1-yl)-1-piperazinehexanamide inhibits the reaction [Isoproterenol promotes the reaction [Dietary Fats results in increased expression of HTR7 mRNA]]] (PMID 32329363)
- SB 269970 promotes the reaction [Dietary Fats promotes the reaction [Isoproterenol results in increased expression of HTR7 mRNA]] (PMID 32329363)
- SB 269970 promotes the reaction [Isoproterenol promotes the reaction [Dietary Fats results in increased expression of HTR7 mRNA]] (PMID 32329363)
- candesartan cilexetil inhibits the reaction [Isoproterenol results in increased expression of IGF1 mRNA] (PMID 10547078)
- candesartan cilexetil inhibits the reaction [Isoproterenol results in increased expression of IGF1 protein] (PMID 10547078)
- SI 27 inhibits the reaction [Isoproterenol results in decreased expression of IGFBP3] (PMID 12883319)
- Berberine inhibits the reaction [Isoproterenol affects the expression of IL10 protein] (PMID 38981847)
- Berberine promotes the reaction [Isoproterenol results in increased expression of IL10 mRNA] (PMID 38981847)
- Quercetin inhibits the reaction [Isoproterenol results in decreased expression of IL10 protein] (PMID 27527349)
- Glyburide promotes the reaction [Isoproterenol results in increased expression of IL17A protein] (PMID 35305975)
- pyrvinium inhibits the reaction [Glyburide promotes the reaction [Isoproterenol results in increased expression of IL17A protein]] (PMID 35305975)
- pyrvinium inhibits the reaction [Isoproterenol results in increased expression of IL17A protein] (PMID 35305975)
- 5-Methoxypsoralen inhibits the reaction [Isoproterenol results in increased expression of IL1B protein] (PMID 35815753)
- anethole inhibits the reaction [Isoproterenol results in increased expression of IL1B protein] (PMID 35430261)
- [Berberine co-treated with Isoproterenol] results in decreased expression of IL1B protein (PMID 38981847)
- Ellagic Acid inhibits the reaction [Isoproterenol results in increased expression of IL1B mRNA] (PMID 21762681)
- Glyburide promotes the reaction [Isoproterenol results in increased expression of IL1B protein] (PMID 35305975)
- p-coumaric acid inhibits the reaction [Isoproterenol results in increased expression of IL1B mRNA] (PMID 38439645)
- protocatechuic acid inhibits the reaction [Isoproterenol results in increased expression of IL1B protein] (PMID 36593721)
- punicalagin inhibits the reaction [Isoproterenol results in increased expression of IL1B protein] (PMID 37806379)
- pyrvinium inhibits the reaction [Glyburide promotes the reaction [Isoproterenol results in increased expression of IL1B protein]] (PMID 35305975)
- pyrvinium inhibits the reaction [Isoproterenol results in increased expression of IL1B protein] (PMID 35305975)
- Sirolimus inhibits the reaction [Isoproterenol results in increased expression of IL1B mRNA] (PMID 25045214)
- Sirolimus inhibits the reaction [Isoproterenol results in increased expression of IL1B protein] (PMID 25045214)
- TNF protein inhibits the reaction [Sirolimus inhibits the reaction [Isoproterenol results in increased expression of IL1B mRNA]] (PMID 25045214)
- TNF protein inhibits the reaction [Sirolimus inhibits the reaction [Isoproterenol results in increased expression of IL1B protein]] (PMID 25045214)
- zingiberene inhibits the reaction [Isoproterenol results in increased expression of IL1B mRNA] (PMID 33242989)
- zingiberene inhibits the reaction [Isoproterenol results in increased expression of IL1B protein] (PMID 33242989)
- Sirolimus inhibits the reaction [Isoproterenol results in increased expression of IL2 mRNA] (PMID 25045214)
- Sirolimus inhibits the reaction [Isoproterenol results in increased expression of IL2 protein] (PMID 25045214)
- TNF protein inhibits the reaction [Sirolimus inhibits the reaction [Isoproterenol results in increased expression of IL2 mRNA]] (PMID 25045214)
- TNF protein inhibits the reaction [Sirolimus inhibits the reaction [Isoproterenol results in increased expression of IL2 protein]] (PMID 25045214)
- 4-(2-methylthiophenyl)-N-(1,2,3,4-tetrahydronaphthalen-1-yl)-1-piperazinehexanamide inhibits the reaction [Dietary Fats promotes the reaction [Isoproterenol results in increased expression of IL6 mRNA]] (PMID 32329363)
- 4-(2-methylthiophenyl)-N-(1,2,3,4-tetrahydronaphthalen-1-yl)-1-piperazinehexanamide inhibits the reaction [Isoproterenol promotes the reaction [Dietary Fats results in increased expression of IL6 mRNA]] (PMID 32329363)
- 5-Methoxypsoralen inhibits the reaction [Isoproterenol results in increased expression of IL6 protein] (PMID 35815753)
- alpha-pinene inhibits the reaction [Isoproterenol results in increased expression of IL6 protein] (PMID 32602371)
- anethole inhibits the reaction [Isoproterenol results in increased expression of IL6 protein] (PMID 35430261)
- Apigenin inhibits the reaction [Isoproterenol results in increased expression of IL6 protein] (PMID 30152906)
- Atorvastatin inhibits the reaction [Dietary Fats promotes the reaction [Isoproterenol results in increased expression of IL6 mRNA]] (PMID 32329363)
- Atorvastatin inhibits the reaction [Isoproterenol promotes the reaction [Dietary Fats results in increased expression of IL6 mRNA]] (PMID 32329363)
- [Berberine co-treated with Isoproterenol] results in decreased expression of IL6 protein (PMID 38981847)
- Berberine inhibits the reaction [Isoproterenol results in increased expression of IL6 mRNA] (PMID 38981847)
- Dietary Fats promotes the reaction [Isoproterenol results in increased expression of IL6 mRNA] (PMID 32329363)
- Ellagic Acid inhibits the reaction [Isoproterenol results in increased expression of IL6 mRNA] (PMID 21762681)
- Enalapril inhibits the reaction [Isoproterenol results in increased expression of IL6 protein] (PMID 30623541)
- erdosteine inhibits the reaction [Isoproterenol results in increased expression of IL6 protein] (PMID 33210414)
- ferruginol inhibits the reaction [Isoproterenol results in increased secretion of IL6 protein] (PMID 32946155)
- geraniol inhibits the reaction [Isoproterenol results in increased expression of IL6 protein] (PMID 35608392)
- Hesperidin inhibits the reaction [Isoproterenol results in increased expression of IL6 protein] (PMID 30623541)
- ICI 118551 inhibits the reaction [Isoproterenol inhibits the reaction [Lipopolysaccharides results in increased expression of IL6 mRNA]] (PMID 10525314, 9688336)
- ICI 118551 inhibits the reaction [Isoproterenol inhibits the reaction [Lipopolysaccharides results in increased expression of IL6 protein]] (PMID 10525314)
- Isoproterenol inhibits the reaction [Isoproterenol results in increased expression of IL6 protein] (PMID 26277537)
- Isoproterenol inhibits the reaction [Lipopolysaccharides results in increased expression of IL6 mRNA] (PMID 10525314, 9688336)
- Isoproterenol inhibits the reaction [Lipopolysaccharides results in increased expression of IL6 protein] (PMID 10525314)
- Isoproterenol promotes the reaction [Dietary Fats results in increased expression of IL6 mRNA] (PMID 32329363)
- Isoproterenol results in increased expression of and results in increased secretion of IL6 protein (PMID 24842192)
- Metformin inhibits the reaction [Isoproterenol results in increased expression of and results in increased secretion of IL6 protein] (PMID 24842192)
- Metformin inhibits the reaction [Isoproterenol results in increased expression of IL6 mRNA] (PMID 24842192)
- p-coumaric acid inhibits the reaction [Isoproterenol results in increased expression of IL6 mRNA] (PMID 38439645)
- punicalagin inhibits the reaction [Isoproterenol results in increased expression of IL6 protein] (PMID 37806379)
- Quercetin inhibits the reaction [Isoproterenol results in increased expression of IL6 protein] (PMID 27527349)
- SB 269970 inhibits the reaction [4-(2-methylthiophenyl)-N-(1,2,3,4-tetrahydronaphthalen-1-yl)-1-piperazinehexanamide inhibits the reaction [Dietary Fats promotes the reaction [Isoproterenol results in increased expression of IL6 mRNA]]] (PMID 32329363)
- SB 269970 inhibits the reaction [4-(2-methylthiophenyl)-N-(1,2,3,4-tetrahydronaphthalen-1-yl)-1-piperazinehexanamide inhibits the reaction [Isoproterenol promotes the reaction [Dietary Fats results in increased expression of IL6 mRNA]]] (PMID 32329363)
- SB 269970 inhibits the reaction [Dietary Fats promotes the reaction [Isoproterenol results in increased expression of IL6 mRNA]] (PMID 32329363)
- SB 269970 inhibits the reaction [Isoproterenol promotes the reaction [Dietary Fats results in increased expression of IL6 mRNA]] (PMID 32329363)
- xanthone inhibits the reaction [Isoproterenol results in increased expression of IL6 protein] (PMID 36414029)
- zingiberene inhibits the reaction [Isoproterenol results in increased expression of IL6 mRNA] (PMID 33242989)
- zingiberene inhibits the reaction [Isoproterenol results in increased expression of IL6 protein] (PMID 33242989)
- INS protein inhibits the reaction [Isoproterenol results in increased phosphorylation of PRKAA1 protein] (PMID 19167487)
- OPC 3911 inhibits the reaction [INS protein inhibits the reaction [Isoproterenol results in increased phosphorylation of PRKAA1 protein]] (PMID 19167487)
- [Isoproterenol co-treated with POSTN protein] results in decreased expression of JUN mRNA (PMID 30303030)
- coomassie Brilliant Blue inhibits the reaction [Isoproterenol results in increased expression of KCNJ3 protein] (PMID 39855041)
- [Isoproterenol co-treated with POSTN protein] results in decreased expression of KCNQ1 mRNA (PMID 30303030)
- anethole inhibits the reaction [Isoproterenol results in increased expression of KEAP1 mRNA] (PMID 35430261)
- anethole inhibits the reaction [Isoproterenol results in increased expression of KEAP1 protein] (PMID 35430261)
- [Isoproterenol co-treated with POSTN protein] results in decreased expression of KEAP1 mRNA (PMID 30303030)
- [Isoproterenol co-treated with POSTN protein] results in decreased expression of KPNA3 mRNA (PMID 30303030)
- [Isoproterenol co-treated with POSTN protein] results in decreased expression of KPNA6 mRNA (PMID 30303030)
- alliin inhibits the reaction [Isoproterenol results in decreased activity of LCAT protein] (PMID 16640830)
- Desmodium gangeticum extract inhibits the reaction [Isoproterenol results in decreased activity of LCAT protein] (PMID 15740881)
- epigallocatechin gallate inhibits the reaction [Isoproterenol results in decreased activity of LCAT protein] (PMID 20024955)
- naringin inhibits the reaction [Isoproterenol results in decreased activity of LCAT protein] (PMID 16906524)
- [Quercetin co-treated with alpha-Tocopherol] inhibits the reaction [Isoproterenol results in decreased activity of LCAT protein] (PMID 19595682)
- benidipine inhibits the reaction [Isoproterenol results in increased expression of and results in increased secretion of LDHA protein] (PMID 25269373)
- Berberine inhibits the reaction [Isoproterenol results in increased activity of LDHA protein] (PMID 38981847)
- Gallic Acid inhibits the reaction [Isoproterenol results in increased secretion of LDHA protein] (PMID 19146839)
- Isoproterenol results in increased expression of and results in increased secretion of LDHA protein (PMID 25269373, 26056852)
- naringin inhibits the reaction [Isoproterenol results in increased expression of LDHA protein] (PMID 17188415)
- oleuropein inhibits the reaction [Isoproterenol results in increased expression of and results in increased secretion of LDHA protein] (PMID 26056852)
- Gallic Acid inhibits the reaction [Isoproterenol results in increased secretion of LDHB protein] (PMID 19146839)
- naringin inhibits the reaction [Isoproterenol results in increased expression of LDHB protein] (PMID 17188415)
- CPU0213 inhibits the reaction [Isoproterenol results in increased expression of LEP protein] (PMID 20307649)
- CPU0213 inhibits the reaction [Isoproterenol results in increased expression of LEPR mRNA] (PMID 20307649)
- CPU0213 inhibits the reaction [Isoproterenol results in increased expression of LEPR protein] (PMID 20307649)
- Papaverine inhibits the reaction [Isoproterenol affects the localization of LIPE protein] (PMID 10894095)
- Papaverine inhibits the reaction [Isoproterenol results in increased activity of LIPE protein] (PMID 10894095)
- cirazoline promotes the reaction [Isoproterenol results in increased expression of LPL mRNA] (PMID 9032464)
- naringin inhibits the reaction [Isoproterenol results in decreased activity of LPL protein] (PMID 16906524)
- [Isoproterenol co-treated with POSTN protein] results in decreased expression of LRPPRC mRNA (PMID 30303030)
- Isoproterenol results in increased lipidation of and results in increased localization of MAP1LC3A protein (PMID 38735590)
- Vorinostat analog inhibits the reaction [Isoproterenol results in increased lipidation of and results in increased localization of MAP1LC3A protein] (PMID 38735590)
- MAP2K1 protein affects the reaction [Isoproterenol results in increased expression of NPPA mRNA] (PMID 10888249)
- MAP2K1 protein affects the reaction [Isoproterenol results in increased phosphorylation of and results in increased activity of MAPK1 protein] (PMID 10888249)
- MAP2K1 protein affects the reaction [Isoproterenol results in increased phosphorylation of and results in increased activity of MAPK3 protein] (PMID 10888249)
- [Isoproterenol co-treated with POSTN protein] results in decreased expression of MAP2K4 mRNA (PMID 30303030)
- [Isoproterenol co-treated with POSTN protein] results in decreased expression of MAP3K2 mRNA (PMID 30303030)
- erdosteine inhibits the reaction [Isoproterenol results in increased expression of and results in increased phosphorylation of MAPK1 protein] (PMID 33210414)
- Isoproterenol results in increased expression of and results in increased phosphorylation of MAPK1 protein (PMID 33210414)
- Isoproterenol results in increased phosphorylation of and results in increased activity of MAPK1 protein (PMID 10888249)
- MIR214 mRNA promotes the reaction [Isoproterenol results in increased phosphorylation of MAPK1 protein] (PMID 26692091)
- Propranolol inhibits the reaction [Isoproterenol results in increased activity of MAPK1 protein] (PMID 11093795)
- SL 327 inhibits the reaction [Isoproterenol results in increased phosphorylation of MAPK1 protein] (PMID 17623046)
- erdosteine inhibits the reaction [Isoproterenol results in increased expression of and results in increased phosphorylation of MAPK3 protein] (PMID 33210414)
- geraniol inhibits the reaction [Isoproterenol results in increased expression of MAPK3 mRNA] (PMID 35608392)
- geraniol inhibits the reaction [Isoproterenol results in increased phosphorylation of MAPK3 protein] (PMID 35608392)
- Isoproterenol results in increased expression of and results in increased phosphorylation of MAPK3 protein (PMID 33210414)
- Isoproterenol results in increased phosphorylation of and results in increased activity of MAPK3 protein (PMID 10888249)
- MIR214 mRNA promotes the reaction [Isoproterenol results in increased phosphorylation of MAPK3 protein] (PMID 26692091)
- Propranolol inhibits the reaction [Isoproterenol results in increased activity of MAPK3 protein] (PMID 11093795)
- SL 327 inhibits the reaction [Isoproterenol results in increased phosphorylation of MAPK3 protein] (PMID 17623046)
- 2-((2-piperidin-1-ylethyl)thio)quinazolin-4(3H)-one inhibits the reaction [Isoproterenol results in increased phosphorylation of MAPK8 protein] (PMID 15951400)
- geraniol inhibits the reaction [Isoproterenol results in increased expression of MAPK8 mRNA] (PMID 35608392)
- geraniol inhibits the reaction [Isoproterenol results in increased phosphorylation of MAPK8 protein] (PMID 35608392)
- sinapinic acid inhibits the reaction [Isoproterenol results in increased expression of MB protein] (PMID 32627257)
- [Berberine co-treated with Isoproterenol] results in increased expression of MFN2 mRNA (PMID 38981847)
- Lutein inhibits the reaction [Isoproterenol results in increased expression of MIAT] (PMID 34435724)
- xanthone inhibits the reaction [Isoproterenol results in increased expression of MIR122 mRNA] (PMID 36414029)
- Lutein inhibits the reaction [Isoproterenol results in decreased expression of MIR200A mRNA] (PMID 34435724)
- SI 27 inhibits the reaction [Isoproterenol results in increased expression of MMP1] (PMID 12883319)
- geraniol inhibits the reaction [Isoproterenol results in increased expression of MMP2 mRNA] (PMID 35608392)
- zingiberene inhibits the reaction [Isoproterenol results in increased expression of MMP2 mRNA] (PMID 33242989)
- SI 27 inhibits the reaction [Isoproterenol results in increased expression of MMP3] (PMID 12883319)
- CPU0213 inhibits the reaction [Isoproterenol results in increased expression of MMP9 mRNA] (PMID 18594475)
- geraniol inhibits the reaction [Isoproterenol results in increased expression of MMP9 mRNA] (PMID 35608392)
- pimagedine inhibits the reaction [Isoproterenol results in increased expression of MMP9 mRNA] (PMID 18594475)
- zingiberene inhibits the reaction [Isoproterenol results in increased expression of MMP9 mRNA] (PMID 33242989)
- caffeic acid phenethyl ester inhibits the reaction [Isoproterenol results in increased activity of MPO protein] (PMID 20693123)
- Glyburide promotes the reaction [Isoproterenol results in increased activity of MPO protein] (PMID 35305975)
- pyrvinium inhibits the reaction [Isoproterenol results in increased activity of MPO protein] (PMID 35305975)
- sodium thiosulfate inhibits the reaction [Isoproterenol results in increased activity of MPO protein] (PMID 32865837)
- 2-(4-morpholinyl)-8-phenyl-4H-1-benzopyran-4-one inhibits the reaction [Isoproterenol results in increased phosphorylation of MTOR protein] (PMID 17623046)
- Sirolimus inhibits the reaction [Isoproterenol results in increased phosphorylation of MTOR protein] (PMID 17623046, 25045214)
- TNF protein inhibits the reaction [Sirolimus inhibits the reaction [Isoproterenol results in increased phosphorylation of MTOR protein]] (PMID 25045214)
- anethole inhibits the reaction [Isoproterenol results in increased expression of MYD88 mRNA] (PMID 35430261)
- anethole inhibits the reaction [Isoproterenol results in increased expression of MYD88 protein] (PMID 35430261)
- Metformin inhibits the reaction [Isoproterenol results in increased expression of MYD88 mRNA] (PMID 24842192)
- bellidifolin inhibits the reaction [Isoproterenol results in increased expression of MYH7 protein] (PMID 37528096)
- Isoproterenol inhibits the reaction [Phenylephrine results in increased expression of MYH7 mRNA] (PMID 18851973)
- plantamajoside inhibits the reaction [Isoproterenol results in increased expression of MYH7 mRNA] (PMID 31009642)
- pyrrolidine dithiocarbamic acid inhibits the reaction [Isoproterenol results in increased expression of MYH7 mRNA] (PMID 28816235)
- pyrrolidine dithiocarbamic acid inhibits the reaction [Isoproterenol results in increased expression of MYH7 protein] (PMID 28816235)
- RELA mRNA promotes the reaction [Isoproterenol results in increased expression of MYH7 mRNA] (PMID 28816235)
- Sirolimus inhibits the reaction [Isoproterenol results in increased expression of MYH7 mRNA] (PMID 25045214)
